Colchicine metabolic pathway
Homo sapiens pathway, WikiPathways WP2536
Classified as: phase I biotransformation pathway via cytochrome P450; xenobiotic metabolic pathway

P450-mediated biotransformation pathway of colchicine with the CYP3A4, while colchicine inhibits the expression of this enzyme.

Interactions (the order is not curated; it follows the arrows of the diagram):
1. Colchicine leads to 3DMC (catalysed by CYP3A4; PMID 8960070)
2. Colchicine inhibits CYP3A4 (PMID 12815172)
3. Colchicine leads to 2DMC (catalysed by CYP3A4; PMID 8960070)

Genes and proteins (1): CYP3A4

Metabolites: Colchicine (Chemspider 5933), 3DMC (Chemspider 264748), 2DMC (Chemspider 22210)

References:
- Dvorak Z et al. (2003) Colchicine down-regulates cytochrome P450 2B6, 2C8, 2C9, and 3A4 in human hepatocytes by affecting their glucocorticoid receptor-mediated regulation. Mol Pharmacol. PMID 12815172
- Tateishi T et al. (1997) Colchicine biotransformation by human liver microsomes. Identification of CYP3A4 as the major isoform responsible for colchicine demethylation. Biochem Pharmacol. PMID 8960070